Sorbic Acid
Homo sapiens, Comparative Toxicogenomics Database, MeSH D013011

Effects on cell and tissue processes:
- Sorbic Acid results in increased positive regulation of cell death, in Neural Stem Cells, Cell Line, Tumor (PMID 26552463)
